5,6-Dihydroxy-3-methyl-2-oxo-1,2-dihydroquinoline (cpd04112) in ModelSEED biochemistry

formula C10H9NO3, charge 0, mass 191.0; SMILES Cc1cc2c(O)c(O)ccc2[nH]c1=O; InChIKey IYHQVDIUZANYNW-UHFFFAOYSA-N

Synonyms: 5,6-dihydroxy-3-methylhydroquinolin-2-one; 5,6-dihydroxy-3-methylquinolin-2(1H)-one

KEGG C06725; MetaCyc CPD-982; ChEBI 16937

Formed in:
- NAD + 5,6-Dihydroxy-3-methyl-2-oxo-1,2,5,6-tetrahydroquinoline => NADH + H+ + 5,6-Dihydroxy-3-methyl-2-oxo-1,2-dihydroquinoline (rxn03623, EC 1.3.1.65)
Consumed in:
- O2 + 5,6-Dihydroxy-3-methyl-2-oxo-1,2-dihydroquinoline => H+ + 3-methyl-5-hydroxy-6-(3-carboxy-3-oxopropenyl)-1H-2-pyridon (rxn24160, EC 1.13.11.-)